Reaction class: C1b-C1x:X+*-*+S2x:C1b-C1x; C1b-C1x:X+*-*+S2x:C1b-C1x
KEGG reaction class RC02940 (atom-type changes at the reaction centre, the different atoms and the matched atoms)

## Substrate-product pairs
* 1,2-Dibromoethane / Glutathione episulfonium ion

## Reactions
* 1,2-Dibromoethane + Glutathione + H+ <=> Glutathione episulfonium ion + 2 Hydrobromic acid (R07113)

## Pathways
* Metabolism of xenobiotics by cytochrome P450 (rn00980)

## Orthologs
* glutathione S-transferase [EC:2.5.1.18] (K00799)
* prostaglandin-H2 D-isomerase / glutathione transferase [EC:5.3.99.2 2.5.1.18] (K04097)
* glutathione S-transferase kappa 1 [EC:2.5.1.18] (K13299)
* glutathione S-transferase P [EC:2.5.1.18] (K23790)
